Ligand: Lamc1
Organism: Mus musculus
Protein name: Laminin subunit gamma-1

Receptors in cell-cell communication lists:
- Dag1 (Dystroglycan 1): listed by CellChatDB v2, ConnectomeDB2025, LIANA mouse consensus; LAMININ signalling; ecm-receptor; KEGG: mmu04512; inferred from the human pair; PMID 16709410
- Itga1 (Integrin alpha-1): listed by Cain 2020, LIANA mouse consensus, Skelly 2018
- Itga3 (Integrin alpha-3): listed by Cain 2020, ConnectomeDB2025, Skelly 2018; inferred from the human pair; PMID 9624186
- Itga6 (Integrin alpha-6): listed by Cain 2020, ConnectomeDB2025, Skelly 2018; inferred from the human pair; PMID 10585296, 16413178, 7699012
- Itga7 (Integrin alpha-7): listed by Cain 2020, ConnectomeDB2025, Skelly 2018; inferred from the human pair; PMID 11278916, 16413178
- Itgb1 (Integrin beta-1): listed by Cain 2020, ConnectomeDB2025, Skelly 2018; inferred from the human pair; PMID 10585296, 11278916, 16413178, 9624186
- Itgb4 (Integrin beta-4): listed by Cain 2020, ConnectomeDB2025, Skelly 2018; inferred from the human pair; PMID 7699012
- Cd44 (CD44 antigen): listed by CellChatDB v2, LIANA mouse consensus; LAMININ signalling; ecm-receptor; KEGG: mmu04512
- Itga2 (Integrin alpha-2): listed by Cain 2020, Skelly 2018
- Itga2+Itgb1: listed by CellChatDB v2, LIANA mouse consensus; LAMININ signalling; ecm-receptor; KEGG: mmu04512
- Itga3+Itgb1: listed by CellChatDB v2, LIANA mouse consensus; LAMININ signalling; ecm-receptor; KEGG: mmu04512
- Itga6+Itgb1: listed by CellChatDB v2, LIANA mouse consensus; LAMININ signalling; ecm-receptor; KEGG: mmu04512
- Itga6+Itgb4: listed by CellChatDB v2, LIANA mouse consensus; LAMININ signalling; ecm-receptor; KEGG: mmu04512
- Itga7+Itgb1: listed by CellChatDB v2, LIANA mouse consensus; LAMININ signalling; ecm-receptor; KEGG: mmu04512
- Itga9+Itgb1: listed by CellChatDB v2, LIANA mouse consensus; LAMININ signalling; ecm-receptor; KEGG: mmu04512
- Itgav (Integrin alpha-V): listed by Cain 2020, Skelly 2018
- Itgav+Itgb8: listed by CellChatDB v2, LIANA mouse consensus; LAMININ signalling; ecm-receptor; KEGG: mmu04512
- Itga1+Itgb1: listed by CellChatDB v2; LAMININ signalling; ecm-receptor; KEGG: mmu04512
- Ptprf (Receptor-type tyrosine-protein phosphatase F): listed by ConnectomeDB2025; inferred from the human pair; PMID 9647658
- Sv2a (Synaptic vesicle glycoprotein 2A): listed by CellChatDB v2; LAMININ signalling; ecm-receptor; KEGG: mmu04512
- Sv2b (Synaptic vesicle glycoprotein 2B): listed by CellChatDB v2; LAMININ signalling; ecm-receptor; KEGG: mmu04512
- Sv2c (Synaptic vesicle glycoprotein 2C): listed by CellChatDB v2; LAMININ signalling; ecm-receptor; KEGG: mmu04512